Pathway figure: Endoplasmic Reticulum Stress Signaling in Cancer Cells
Paper: Endoplasmic Reticulum Stress Signaling in Cancer Cells. Scott A. Oakes. Am J Pathol. 2020 May;190(5):934-946. PMC7237829, F1
Possible Homo sapiens genes, matched automatically to the figure's text: RTCB, ATF4, EIF2A, ATF6

Caption: Role of the unfolded protein response (UPR) in cancer. Cancer cells frequently encounter extrinsic stresses that challenge protein folding in the endoplasmic reticulum (ER), including hypoxia, nutrient deprivation, and growth factor withdrawal. Intrinsic stresses, such as oncogene activation, proteasome dysfunction, increased glycolysis, and increased protein secretion, can lead to additional demands on the secretory pathway. Furthermore, genomic instability and somatic mutations that cripple protein folding can lead to ER stress. On detecting an accumulation of ER misfolded proteins, the UPR is initiated by three transmembrane ER proteins: inositol-requiring enzyme 1α (IRE1α; alias endoplasmic reticulum to nucleus signaling), PRK-like ER kinase (PERK; alias eukaryotic translation initiation factor 2 α kinase 3), and activating transcription factor 6α (ATF6α; see text for signaling details). The combined outputs of the UPR can regulate tumor growth at many levels, including cell survival, autophagy, angiogenesis, glycolysis, migration, metastases, and chemoresistance. Modified from Oakes with permission from APS Publications. BiP, binding Ig protein; eIF2α, eukaryotic translation initiation factor 2α; ERAD, ER-associated degradation; Redox, oxidation-reduction; RIDD, regulated IRE1α-dependent decay; RTCB, RNA 2′,3′-cyclic phosphate and 5′-OH ligase; S1P, site-1 protease; S2P, site-2 protease; XBP1, X-box binding protein 1-unspliced; XBP-1s, spliced X-box binding protein 1.
